Drug resistance related to aberrant glycosylation in colorectal cancer
Drug resistance related to aberrant glycosylation in colorectal cancer. Ninon Very, et al. Oncotarget. 2018 Jan 2;9(1):1380-1402. PMC5787446, F3

5-FU, oxaliplatin (OXA) and CPT-11 are the principal anti-colorectal cancer drugs. Arrow-headed lines indicate metabolite chemical conversion whereas bar-headed lines represent inhibition of chemical process (OXA pathway) or enzymes (5-FU and CPT-11 pathways). The anabolic pathways are dark-colored and the catabolic pathways are light-colored. Some of therapy resistance biomarkers are indicated in bold. 5-FU penetrates in tumor cell by nucleoside solute carrier (SLC) transporters such as SLC29A1. Then, 5-FU is converted to three main active metabolites: FdUMP, fluorodeoxyuridine triphosphate (FdUTP) and fluorouridine triphosphate (FUTP) which acts as antimetabolites and pyrimidine analogues. FdUMP decreases the biosynthesis of pyrimidine nucleotides by inhibiting TS, the enzyme that catalyzes the rate limiting step in DNA synthesis by catalysing the reductive methylation of deoxyuridine monophosphate (dUMP) to deoxythymidine monophosphate (dTMP) using 5,10-methylenetetrahydrofolate (5,10-MTHF) as the methyl donor. By this way, FdUMP inhibits DNA synthesis and repair leading to DNA strand breakage and cell death notably by induction of apoptosis. 5-FU is also incorporated into DNA (via FdUTP) or RNA (via FUTP), leading to other cytotoxic actions including DNA fragmentation and decrease in protein synthesis. LV expands the intracellular pool of 5,10-MTHF and increases the toxicity of 5-FU. DPD mediates the conversion of 5-FU to non-active dihydrofluorouracil (DHFU). 5-FU catabolism also includes efflux of metabolites by ABC transporters such as ABCC11. TS and OPRT over-expressions are major molecular mechanism of 5-FU resistance. OXA, a third generation of alkylating platinum agent, is transported mainly by organic cation (OCT1/2) and copper (CTR1/2) transporters. On the contrary, P-type ATPase (ATP7A/B) transporters and ABC transporters promote its efflux. Inside the cell, displacement of the labile oxalate and non-enzymatic hydrolysis promotes the conversion of OXA in active metabolites such as monoaquo-1,2-diaminocyclohexane (DACH) platinum and diaquo-DACH platinum. These products alkylate DNA leading to G/G or G/A intra-strand crosslinks which, if not repaired, will block both DNA replication and transcription leading to apoptosis. Hydrophobicity and bulkiness of the DACH ring prevents the MMR proteins from binding to OXA. Excision repair cross-complementation 1 and 2 (ERCC1/2) and X-ray repair cross complementing 1 (XRCC1) are involved in repair of DNA adducts. Cellular detoxification processes include metabolites targeting for excretion by conjugation of aquated compounds to cysteine (Cys), methionine (Met) or GSH. In particular, conjugation of GSH is catalysed by GST (-mu GSTM1, -pi GSTP1 and -theta GSTT1). CPT-11 is transported by SLC transporters such as SLC19A1. Inside the cell, CPT-11 is converted into the active SN-38 by carboxylesterases 1 and 2 (CES1/2). SN-38 binds and stabilizes its target DNA Top1 responsible for supercoiled DNA relaxation during replication and transcription. SN-38 inhibits the relegation step and the collision of the SN-38/Top1 complex with the moving DNA replication fork leads to irreversible arrest of the replication fork and double DNA stranded breaks. This damage causes cell-cycle arrest and apoptosis. CPT-11 resistance mechanisms include SN-38 glucuronidation in inactive SN-38 glucuronide (SN-38G) by uridine diphosphate glucuronosyltransferase 1 polypeptide A1 (UGT1A1) and overexpression of ABC transmembrane transporters (ABCB1, ABCC1, ABCC2 and ABCG2) responsible for efflux of SN-38. 5-MTHF: 5-methyltetrahydrofolate; Cl-: chlorine; DHF: dihydrofolate; dTTP: deoxythymidine triphosphate; dUTP: deoxyuridine triphosphate; FdUDP: fluorodeoxyuridine diphosphate; FU: fluorouracil; FUDP: fluorouridine diphosphate; FUMP: fluorouridine monophosphate; FUR: fluorouridine; MTHFR: methylene tetrahydrofolate reductase; NDK: nucleoside-diphosphate kinase; Pt(DACH)(Cl2): dichloro-DACH platinum; Pt(DACH)(H20)2: diaquo-DACH platinum; Pt(DACH)(H20)Cl-: monoaquo-DACH platinum; RR: ribonucleotide reductase; UK: uridine kinase; UMP-CMPK: uridine monophosphate/cytidine monophosphate kinase; UP: uridine phosphorylase.

Possible Homo sapiens genes, matched automatically to the figure's text: SLC29A1, SLC19A1, ABCC11, ATP7B, C2, ABCB1, ABCC1, ABCC2, ABCG2, CES1, CES2, MTHFR, ERCC2, ERCC1, XRCC1
